Glycolysis/Gluconeogenesis (SABIO-RK pathway) (part 1 of 3)
Class: Carbohydrate Metabolism

1. NADP+ + D-Sorbitol <-> H+ + NADPH + alpha-D-Glucose
   alcohol dehydrogenase (NADP+) (EC 1.1.1.2): Mus musculus
2. ITP + D-Fructose 6-phosphate <-> IDP + D-Fructose 1,6-bisphosphate
   6-phosphofructokinase (EC 2.7.1.11): Escherichia coli pfkB (P06999); Homo sapiens PFKP (Q01813); Musa acuminata; Oryctolagus cuniculus PFKM (P00511); Rattus norvegicus
   activators (+): K+; NH4+
   inhibitors (-): Citrate
   cofactors: Mg2+; Mn2+
3. ITP + D-Glucose <-> IDP + D-Glucose 6-phosphate
   hexokinase (EC 2.7.1.1): Homo sapiens HK1 (P19367); Oryctolagus cuniculus; Rattus norvegicus Gck (P17712); Sus scrofa; Trypanosoma cruzi Tc00.1047053508951.20 (Q4D3P5), Tc00.1047053510121.20 (Q4DQ27)
4. Pyruvate + ITP <-> Phosphoenolpyruvate + IDP
   pyruvate kinase (EC 2.7.1.40): Brassica napus; Chlamydia trachomatis pyk (B0B7Q0); Corynebacterium glutamicum pyk (Q46078); Escherichia coli pykF (P0AD61); Oryctolagus cuniculus PKM (P11974); Streptococcus mutans; Streptococcus sanguis; Synechococcus elongatus
   activators (+): Fructose 1,6-bisphosphate; Glucose 6-phosphate
   cofactors: K+; Mg2+
5. ITP + Oxaloacetate <-> Phosphoenolpyruvate + CO2 + IDP
   phosphoenolpyruvate carboxykinase (GTP) (EC 4.1.1.32): Ascaris suum PEPCK (Q05893); Cavia porcellus; Gallus gallus PCK1 (P05153), PCK2 (P21642); Mus musculus Pck1 (Q9Z2V4); Mycobacterium smegmatis pckG (Q9AGJ6); Ovis aries; Rana catesbeiana; Rattus norvegicus Pck1 (P07379); Sus scrofa
   phosphoenolpyruvate carboxykinase (ATP) (EC 4.1.1.49): Saccharomyces cerevisiae
   activators (+): 1,4-Dithiothreitol; Cd2+; Co2+; Fe2+; Mg2+; Mn2+; Zn2+
   inhibitors (-): (E)-Phosphoenol-2-ketobutyrate; (Z)-3-Bromo-phosphoenolpyruvate; (Z)-Phosphoenol-2-ketobutyrate; 2-Oxoglutarate; 2-Phosphoglycolate; D-Phospholactate; L-Phospholactate; Oxalate; alpha-(Dihydroxyphosphinylmethyl)acrylate
   cofactors: Co2+; Mg2+; Mn2+
6. NAD+ + H2O + Indole-3-acetaldehyde <-> NADH + H+ + Indole-3-acetate
   aldehyde dehydrogenase (NAD+) (EC 1.2.1.3): Homo sapiens ALDH2 (P05091)
   aldehyde dehydrogenase [NAD(P)+] (EC 1.2.1.5): Rattus norvegicus
7. H2O + alpha-D-Glucose 1-phosphate <-> Phosphate + alpha-D-Glucose
8. alpha-D-Glucose 1-phosphate <-> alpha-D-Glucose 6-phosphate
   phosphoglucomutase (EC 5.4.2.2): Bacillus cereus; Bacillus subtilis pgcA (P18159); Drosophila melanogaster Pgm1 (Q9VUY9); Homo sapiens PGM3 (O95394), PGM1 (P36871), PGM2 (Q96G03); Lactococcus lactis subsp. cremoris; Micrococcus luteus; Pseudomonas aeruginosa algC (P26276); Saccharomyces cerevisiae PRM15 (Q03262); Solanum tuberosum
   phosphomannomutase (EC 5.4.2.8): Homo sapiens PMM1 (Q92871)
   activators (+): Ethylenediaminetetraacetic acid; alpha-D-Glucose 1,6-bisphosphate
   inhibitors (-): 2,3-Bisphospho-D-glycerate; 2,3-Bisphosphoglycerate; D-Fructose 1,6-bisphosphate; GTP; Hg2+; UTP; alpha-D-Ribose 1-phosphate
   cofactors: D-Glucose 1,6-bisphosphate; Mg2+; alpha-D-Glucose 1,6-bisphosphate
9. 2 alpha-D-Glucose 1-phosphate <-> alpha-D-Glucose + alpha-D-Glucose 1,6-bisphosphate
10. Protein N-phosphohistidine + Arbutin <-> Protein histidine + Arbutin 6-phosphate
11. Protein N-phosphohistidine + D-Glucose <-> alpha-D-Glucose 6-phosphate + Protein histidine
   protein-Npi-phosphohistidine---D-glucose phosphotransferase (EC 2.7.1.199): Lactococcus lactis subsp. lactis; Salmonella typhimurium; Streptococcus pyogenes Q48WG5
12. Protein N-phosphohistidine + Salicin <-> Protein histidine + Salicin 6-phosphate
13. Glycerate 1,3-bisphosphate + 2'-Fluoro-5-methyl-beta-D-arabinofuranosyluracil-diphosphate <-> Glycerate 3-phosphate + 2'-Fluoro-5-methyl-beta-D-arabinofuranosyluracil-triphosphate
   phosphoglycerate kinase (EC 2.7.2.3): Homo sapiens PGK1 (P00558)
14. 3-Deoxy-3-fluoro-D-glucose 6-phosphate <-> 3-Deoxy-3-fluoro-D-fructose 6-phosphate
   glucose-6-phosphate isomerase (EC 5.3.1.9): Saccharomyces cerevisiae PGI1 (P12709)
15. NAD+ + H2O + p-Nitrocinnamaldehyde <-> NADH + H+ + p-Nitrocinnamate
   aldehyde dehydrogenase (NAD+) (EC 1.2.1.3): Homo sapiens ALDH2 (P05091)
16. CO2 + 2-(alpha-Hydroxyethyl)thiamine diphosphate <-> Pyruvate + Thiamine diphosphate
   pyruvate dehydrogenase (acetyl-transferring) (EC 1.2.4.1): Escherichia coli aceE (P0AFG8); Geobacillus stearothermophilus pdhA (P21873), pdhB (P21874); Homo sapiens PDHA1 (P08559), PDHB (P11177); Rattus norvegicus PDHB (P11177), Pdha2 (Q06437)
17. Lipoamide + 2-(alpha-Hydroxyethyl)thiamine diphosphate <-> Thiamine diphosphate + S-Acetyldihydrolipoamide
18. H+ + NADPH + p-Nitrobenzaldehyde <-> NADP+ + p-Nitrobenzyl alcohol
   carbonyl reductase (NADPH) (EC 1.1.1.184): Homo sapiens CBR3 (O75828), CBR1 (P16152); Mus musculus Cbr1 (P48758); Oryctolagus cuniculus
   sepiapterin reductase (EC 1.1.1.153): Rattus norvegicus Spr (P18297)
   With NAD(+) or NADP(+) as acceptor (EC 1.1.1): Bacillus subtilis yhdN (P80874); Escherichia coli dkgB (P30863); Homo sapiens; Leishmania major P100/11E (P22045); Mus musculus Akr1c21 (Q91WR5)
   alcohol dehydrogenase (NADP+) (EC 1.1.1.2): Bos taurus AKR1A1 (Q3ZCJ2); Gallus gallus; Homo sapiens AKR7A3 (O95154), AKR1A1 (P14550); Mus musculus Akr1a1 (Q9JII6); Rattus norvegicus Akr7a3 (P38918); Sus scrofa AKR1A1 (P50578)
   aldehyde reductase (EC 1.1.1.21): Bos taurus AKR1B1 (P16116); Gallus gallus; Homo sapiens AKR1B1 (P15121), AKR1C3 (P42330); Mus musculus Akr1b7 (P21300), Akr1b1 (P45376); Oryctolagus cuniculus; Sus scrofa AKR1B1 (P80276)
   prostaglandin-F synthase (EC 1.1.1.188): Bos taurus AKR1C3 (P05980), AKR1C3 (P52897); Trypanosoma brucei
   3alpha-hydroxysteroid dehydrogenase (A-specific) (EC 1.1.1.213): Homo sapiens; Rattus norvegicus Akr1c9 (P23457)
   20alpha-hydroxysteroid dehydrogenase (EC 1.1.1.149): Tetrahymena pyriformis P35430
   3alpha-hydroxysteroid dehydrogenase (B-specific) (EC 1.1.1.50): Mus musculus; Rattus norvegicus
   glucuronate reductase (EC 1.1.1.19): Bos taurus; Homo sapiens
   estradiol 17beta-dehydrogenase (EC 1.1.1.62): Rattus norvegicus Akr1c1 (Q3MHS3)
   trans-1,2-dihydrobenzene-1,2-diol dehydrogenase (EC 1.3.1.20): Canis familiaris DHDH (Q9TV68); Macaca fuscata; Rattus norvegicus
   3(or 17)alpha-hydroxysteroid dehydrogenase (EC 1.1.1.209): Mus musculus Akr1c21 (Q91WR5)
   Succinic semialdehyde reductase (EC 1.1.1.n11): Homo sapiens AKR7A2 (O43488); Mus musculus Akr7a2 (Q8CG76); Rattus norvegicus Akr7a3 (P38918)
   Oxidoreductases (EC 1): Rattus norvegicus
   pyridoxine 4-dehydrogenase (EC 1.1.1.65): Schizosaccharomyces pombe
   inhibitors (-): (+)-Catechin; 5-Phenyl-5-ethylhydantoin; Aspirin; Benzoic anhydride; Cadmium sulfate; Cibacron blue 3GA; Clemastine; Copper sulfate; Cromolyn; Dicumarol; Disulfiram; Ethacrynic acid; FAD; Fenbufen; Flurbiprofen; Furosemide; ICI 105552; Indomethacin; Iodoacetic acid; Ketoprofen; M79175; M7HEQ; Mefenamic acid; Menadione; Mercuric chloride; Phenobarbital; Quercetin; Quercitrin; Rutin; Silver nitrate; Sorbinil; Statil; Tolrestat; Valproic acid; Zinc sulfate
19. NAD+ + H2O + p-Nitrobenzaldehyde <-> NADH + H+ + p-Nitrobenzoate
   aldehyde dehydrogenase (NAD+) (EC 1.2.1.3): Bos taurus; Homo sapiens ALDH2 (P05091); Rattus norvegicus Aldh1a1 (P51647)
   aminobutyraldehyde dehydrogenase (EC 1.2.1.19): Escherichia coli patD (P77674)
   aldehyde dehydrogenase [NAD(P)+] (EC 1.2.1.5): Rattus norvegicus; Saccharomyces cerevisiae
   L-glutamate gamma-semialdehyde dehydrogenase (EC 1.2.1.88): Homo sapiens
20. NAD+ + H2O + o-Nitrobenzaldehyde <-> NADH + H+ + o-Nitrobenzoate
   aldehyde dehydrogenase (NAD+) (EC 1.2.1.3): Homo sapiens ALDH2 (P05091)
21. H+ + NADPH + o-Nitrobenzaldehyde <-> NADP+ + o-Nitrobenzyl alcohol
   alcohol dehydrogenase (NADP+) (EC 1.1.1.2): Gallus gallus; Mus musculus Akr1a1 (Q9JII6)
   aldehyde reductase (EC 1.1.1.21): Gallus gallus
   With NAD(+) or NADP(+) as acceptor (EC 1.1.1): Mus musculus Akr1c21 (Q91WR5)
22. NAD+ + H2O + Benzaldehyde <-> NADH + H+ + Benzoate
   aldehyde dehydrogenase (NAD+) (EC 1.2.1.3): Equus caballus ALDH2 (P12762); Homo sapiens ALDH2 (P05091), ALDH7A1 (P49419); Rattus norvegicus Aldh1a7 (P13601), Aldh1a1 (P51647)
   aldehyde dehydrogenase [NAD(P)+] (EC 1.2.1.5): Homo sapiens; Mus musculus Aldh1a3 (Q9JHW9); Rattus norvegicus; Saccharomyces cerevisiae
   long-chain-aldehyde dehydrogenase (EC 1.2.1.48): Homo sapiens
   aminobutyraldehyde dehydrogenase (EC 1.2.1.19): Escherichia coli patD (P77674)
   L-aminoadipate-semialdehyde dehydrogenase (EC 1.2.1.31): Ctenopharyngodon idella aldh7a1 (P84463)
   fluoroacetaldehyde dehydrogenase (EC 1.2.1.69): Streptomyces cattleya SCAT_0945 (F8JX40)
   alcohol dehydrogenase (EC 1.1.1.1): Homo sapiens
23. H+ + NADPH + Benzaldehyde <-> NADP+ + Benzyl alcohol
   With NAD(+) or NADP(+) as acceptor (EC 1.1.1): Arabidopsis thaliana AKR4C9 (Q0PGJ6); Bacillus subtilis yhdN (P80874)
   alcohol dehydrogenase (NADP+) (EC 1.1.1.2): Bos taurus AKR1A1 (Q3ZCJ2); Escherichia coli yqhD (Q46856); Homo sapiens AKR1A1 (P14550); Mus musculus Akr1a1 (Q9JII6); Mycobacterium bovis adhC (P0A4X1); Mycobacterium smegmatis adhc1 (P0CH36)
   glucuronate reductase (EC 1.1.1.19): Homo sapiens
   aldehyde reductase (EC 1.1.1.21): Homo sapiens
24. NAD+ + H2O + Phenylacetaldehyde <-> NADH + H+ + Phenylacetic acid
   aldehyde dehydrogenase (NAD+) (EC 1.2.1.3): Bos taurus; Equus caballus ALDH2 (P12762); Homo sapiens ALDH2 (P05091), ADH1A (P07327); Rattus norvegicus
   aminobutyraldehyde dehydrogenase (EC 1.2.1.19): Escherichia coli patD (P77674)
   phenylacetaldehyde dehydrogenase (EC 1.2.1.39): Aromatoleum aromaticum ebA4954 (Q5P171)
25. NAD+ + H2O + 6,7-Dimethoxycoumarin-4-carboxaldehyde <-> NADH + H+ + 6,7-Dimethoxycoumarin-4-carboxylate
   aldehyde dehydrogenase (NAD+) (EC 1.2.1.3): Homo sapiens ALDH2 (P05091)
26. H+ + NADPH + Propanal <-> NADP+ + 1-Propanol
   alcohol dehydrogenase (NADP+) (EC 1.1.1.2): Escherichia coli yqhD (Q46856); Homo sapiens AKR1A1 (P14550); Saccharomyces cerevisiae; Sus scrofa AKR1A1 (P50578)
   alcohol dehydrogenase (EC 1.1.1.1): Pyrococcus furiosus adhA (O73949)
   carbonyl reductase (NADPH) (EC 1.1.1.184): Homo sapiens CBR1 (P16152); Mus musculus Cbr1 (P48758)
   With NAD(+) or NADP(+) as acceptor (EC 1.1.1): Arabidopsis thaliana AKR4C9 (Q0PGJ6)
   aldehyde reductase (EC 1.1.1.21): Candida intermedia; Cryptococcus flavus; Homo sapiens
27. H2O + NADP+ + Propanal <-> H+ + NADPH + Propanoate
   formyltetrahydrofolate dehydrogenase (EC 1.5.1.6): Rattus norvegicus Aldh1l1 (P28037)
   aldehyde dehydrogenase [NAD(P)+] (EC 1.2.1.5): Homo sapiens ALDH3A1 (P30838); Rattus norvegicus; Saccharomyces cerevisiae ALD5 (P40047), ALD4 (P46367)
   aldehyde dehydrogenase (NAD+) (EC 1.2.1.3): Bacillus subtilis gucD (P42236); Homo sapiens
   alcohol dehydrogenase (EC 1.1.1.1): Pyrococcus furiosus adhA (O73949)
   aminobutyraldehyde dehydrogenase (EC 1.2.1.19): Escherichia coli patD (P77674)
   aldehyde dehydrogenase (NADP+) (EC 1.2.1.4): Arthrobacter nicotinovorans aldh (Q8GAK7); Escherichia coli aldB (P37685); Saccharomyces cerevisiae ALD6 (P54115)
   2,5-dioxovalerate dehydrogenase (EC 1.2.1.26): Acinetobacter baylyi ACIAD0131 (Q6FFQ0)
   phenylacetaldehyde dehydrogenase (EC 1.2.1.39): Aromatoleum aromaticum ebA4954 (Q5P171)
28. NAD+ + H2O + Propanal <-> NADH + H+ + Propanoate
   aldehyde dehydrogenase (NAD+) (EC 1.2.1.3): Bos taurus; Equus caballus ALDH2 (P12762); Homo sapiens ALDH1A1 (P00352), ALDH2 (P05091), ALDH9A1 (P49189), ALDH7A1 (P49419); Oryctolagus cuniculus; Ovis aries; Rattus norvegicus Aldh3a1 (P11883), Aldh2 (P11884), Aldh1a7 (P13601), Aldh1a1 (P51647), Aldh9a1 (Q9JLJ3)
   aldehyde dehydrogenase [NAD(P)+] (EC 1.2.1.5): Homo sapiens ALDH3A1 (P30838); Rattus norvegicus; Saccharomyces cerevisiae ALD5 (P40047), ALD4 (P46367)
   long-chain-aldehyde dehydrogenase (EC 1.2.1.48): Homo sapiens
   succinate-semialdehyde dehydrogenase (NAD+) (EC 1.2.1.24): Homo sapiens ALDH5A1 (P51649)
   With NAD(+) or NADP(+) as acceptor (EC 1.2.1): Rattus norvegicus Q7M053
   aminobutyraldehyde dehydrogenase (EC 1.2.1.19): Escherichia coli patD (P77674)
   lactaldehyde dehydrogenase (EC 1.2.1.22): Methanocaldococcus jannaschii MJ1411 (Q58806)
   L-aminoadipate-semialdehyde dehydrogenase (EC 1.2.1.31): Ctenopharyngodon idella aldh7a1 (P84463)
   2,5-dioxovalerate dehydrogenase (EC 1.2.1.26): Acinetobacter baylyi ACIAD0131 (Q6FFQ0)
   retinal dehydrogenase (EC 1.2.1.36): Homo sapiens ALDH1A1 (P00352); Oryctolagus cuniculus ALDH1A1 (Q8MI17)
   aldehyde dehydrogenase (NADP+) (EC 1.2.1.4): Saccharomyces cerevisiae ALD6 (P54115)
   L-glutamate gamma-semialdehyde dehydrogenase (EC 1.2.1.88): Homo sapiens
   activators (+): Mg2+
   inhibitors (-): ADPribose; Chloral hydrate; Disulfiram; Geranial; N,N'-Bis(dichloroacetyl)-1,8-octanediamine; S-Methyl-N,N-diethylthiocarbamate sulfoxide; cis-Citral; p-Chloromercuribenzoate
29. ATP + D-Mannose <-> ADP + D-Mannose 6-phosphate
   hexokinase (EC 2.7.1.1): Asterias amurensis; Bacteroides fragilis Q64YW5; Candida albicans HXK1 (Q59RW5); Drosophila melanogaster; Entamoeba histolytica HXK1 (Q27647); Gallus gallus; Homo sapiens HK1 (P19367), GCK (P35557); Nicotiana tabacum HXK2 (Q6Q8A5); Oryctolagus cuniculus; Saccharomyces cerevisiae HXK2 (P04807); Schizosaccharomyces pombe hxk2 (P50521), hxk1 (Q09756); Solanum chacoense; Solanum tuberosum HXK1 (O64390); Sulfolobus tokodaii ST2354 (Q96Y14); Sus scrofa; Thermoproteus tenax hxk (Q7ZAH1); Trypanosoma brucei Tb10.70.5800 (Q38C41), HK (Q95PL2); Trypanosoma cruzi
   fructokinase (EC 2.7.1.4): Lactococcus lactis subsp. lactis scrK (Q9CFI9)
   glucokinase (EC 2.7.1.2): Aeropyrum pernix glk (Q9YA47); Homo sapiens GCK (P35557); Lysinibacillus sphaericus glck (A0SZU9); Pisum sativum; Rattus norvegicus Gck (P17712); Saccharomyces cerevisiae GLK1 (P17709)
   allose kinase (EC 2.7.1.55): Escherichia coli alsK (P32718)
   N-acylmannosamine kinase (EC 2.7.1.60): Escherichia coli nanK (P45425)
   inhibitors (-): Glucose 6-phosphate
   cofactors: Magnesium chloride; Mg2+
30. NAD+ + H2O + 7-Hydroxycoumarin-4-carboxaldehyde <-> NADH + H+ + 7-Hydroxycoumarin-4-carboxylate
   aldehyde dehydrogenase (NAD+) (EC 1.2.1.3): Homo sapiens ALDH2 (P05091)
31. NAD+ + H2O + Hydrocinnamaldehyde <-> NADH + H+ + Phenylpropanoate
   aldehyde dehydrogenase (NAD+) (EC 1.2.1.3): Homo sapiens ALDH2 (P05091)
32. NAD+ + H2O + 3-Methoxybenzaldehyde <-> NADH + H+ + m-Methoxybenzoate
   aldehyde dehydrogenase (NAD+) (EC 1.2.1.3): Homo sapiens ALDH2 (P05091)
33. H+ + NADPH + 3-Methoxybenzaldehyde <-> NADP+ + 3-Methoxybenzyl alcohol
   alcohol dehydrogenase (NADP+) (EC 1.1.1.2): Bos taurus AKR1A1 (Q3ZCJ2); Mycobacterium bovis adhC (P0A4X1)
34. NAD+ + H2O + 5-Bromo-1-naphthaldehyde <-> NADH + H+ + 5-Bromo-1-naphthoate
   aldehyde dehydrogenase (NAD+) (EC 1.2.1.3): Homo sapiens ALDH2 (P05091)
35. NAD+ + H2O + trans-Cinnamaldehyde <-> NADH + H+ + trans-Cinnamate
   aldehyde dehydrogenase (NAD+) (EC 1.2.1.3): Homo sapiens ALDH2 (P05091)
36. ATP + D-Fructose <-> ADP + D-Fructose 6-phosphate
   hexokinase (EC 2.7.1.1): Ascaris suum Q6SYC5; Asterias amurensis; Bacteroides fragilis Q64YW5; Botrytis cinerea hxk (A1Z0M7); Drosophila melanogaster; Homo sapiens HK1 (P19367), GCK (P35557); Nicotiana tabacum HXK2 (Q6Q8A5); Oryctolagus cuniculus; Rattus norvegicus Hk1 (P05708), Hk2 (P27881), Hk3 (P27926); Saccharomyces cerevisiae HXK2 (P04807); Schizosaccharomyces pombe hxk2 (P50521), hxk1 (Q09756); Solanum chacoense; Solanum tuberosum HXK1 (O64390); Sulfolobus tokodaii ST2354 (Q96Y14); Sus scrofa; Thermoproteus tenax hxk (Q7ZAH1); Trypanosoma brucei; Trypanosoma cruzi
   fructokinase (EC 2.7.1.4): Acer pseudoplatanus; Escherichia coli mak (P23917); Lactococcus lactis subsp. lactis Q09124, scrK (Q9CFI9); Oryza sativa FRK1 (A2WXV8), FRK2 (A2YQL4); Rattus norvegicus; Saccharum officinarum; Zea mays
   glucokinase (EC 2.7.1.2): Aeropyrum pernix glk (Q9YA47); Homo sapiens GCK (P35557); Lysinibacillus sphaericus glck (A0SZU9); Pisum sativum; Salmo salar
   ribokinase (EC 2.7.1.15): Homo sapiens RBKS (Q9H477)
   activators (+): 5-({3-isopropoxy-5-[2-(3-thienyl)ethoxy]benzoyl}amino)-1,3,4-thiadiazole-2-carboxylic acid; 6-[(3isobutoxy-5-isopropoxybenzoyl)amino]nicotinic acid; D-Glucose
   inhibitors (-): 2-Deoxyglucose; D-Mannose; Glucosamine
   cofactors: Mg2+; Phosphate
37. H+ + NADPH + 4-Cyanobenzaldehyde <-> NADP+ + 4-Cyanobenzyl alcohol
   alcohol dehydrogenase (NADP+) (EC 1.1.1.2): Bos taurus AKR1A1 (Q3ZCJ2); Rattus norvegicus; Sus scrofa AKR1A1 (P50578)
38. NAD+ + H2O + Hexanal <-> NADH + H+ + Hexanoate
   aldehyde dehydrogenase (NAD+) (EC 1.2.1.3): Homo sapiens ALDH1A1 (P00352), ALDH2 (P05091), ALDH9A1 (P49189), ALDH7A1 (P49419); Rattus norvegicus Aldh1a1 (P51647), Aldh9a1 (Q9JLJ3)
   long-chain-aldehyde dehydrogenase (EC 1.2.1.48): Homo sapiens
   aldehyde dehydrogenase [NAD(P)+] (EC 1.2.1.5): Mus musculus Aldh1a3 (Q9JHW9)
   retinal dehydrogenase (EC 1.2.1.36): Homo sapiens ALDH1A1 (P00352)
39. NAD+ + H2O + 3-Hydroxybenzaldehyde <-> NADH + H+ + 3-Hydroxybenzoate
   aldehyde dehydrogenase (NAD+) (EC 1.2.1.3): Homo sapiens ALDH2 (P05091)
40. NAD+ + H2O + Heptanal <-> NADH + H+ + Heptanoate
   aldehyde dehydrogenase (NAD+) (EC 1.2.1.3): Homo sapiens ALDH2 (P05091); Oryctolagus cuniculus; Rattus norvegicus
   aldehyde dehydrogenase [NAD(P)+] (EC 1.2.1.5): Rattus norvegicus
41. NAD+ + Dihydrolipoamide <-> NADH + H+ + Lipoamide
   dihydrolipoyl dehydrogenase (EC 1.8.1.4): Enterococcus faecalis lpdA (Q835M1); Escherichia coli lpdA (P0A9P0); Halobacterium volcanii lpdA (Q04829); Homo sapiens DLD (P09622); Pelobacter carbinolicus acoL (Q3A7N7); Pisum sativum LPD (P31023); Rattus norvegicus Dld (Q6P6R2)
   leghemoglobin reductase (EC 1.6.2.6): Glycine max O81413
   cofactors: K+
42. Acetyl-CoA + Dihydrolipoamide <-> Coenzyme A + S-Acetyldihydrolipoamide
   dihydrolipoyllysine-residue acetyltransferase (EC 2.3.1.12): Enterococcus faecalis aceF (Q835M2); Pelobacter carbinolicus Q7M0X6
   dihydrolipoyllysine-residue (2-methylpropanoyl)transferase (EC 2.3.1.168): Bos taurus DBT (P11181)
43. NAD+ + H2O + 5-Methoxyindole-3-carboxaldehyde <-> NADH + H+ + 5-Methoxyindolecarboxylate
   aldehyde dehydrogenase (NAD+) (EC 1.2.1.3): Homo sapiens ALDH2 (P05091)
44. Phosphate + NAD+ + D-Erythrose 4-phosphate <-> NADH + H+ + 4-Phospho-D-erythronoyl phosphate
   glyceraldehyde-3-phosphate dehydrogenase (phosphorylating) (EC 1.2.1.12): Homo sapiens GAPDH (P04406)
45. Glycerate 3-phosphate + CTP <-> Glycerate 1,3-bisphosphate + CDP
   phosphoglycerate kinase (EC 2.7.2.3): Homo sapiens PGK1 (P00558); Saccharomyces cerevisiae PGK1 (P00560)
46. Pyruvate + CTP <-> Phosphoenolpyruvate + CDP
   pyruvate kinase (EC 2.7.1.40): Brassica napus; Chlamydia trachomatis pyk (B0B7Q0); Escherichia coli pykF (P0AD61); Homo sapiens; Spinacia oleracea; Synechococcus elongatus
   activators (+): Fructose 1,6-bisphosphate
   cofactors: K+; Mg2+
47. NAD+ + H2O + 7-Methoxycoumarin-4-carboxaldehyde <-> NADH + H+ + 7-Methoxycoumarin-4-carboxylate
   aldehyde dehydrogenase (NAD+) (EC 1.2.1.3): Homo sapiens ALDH2 (P05091)
48. NAD+ + H2O + Veratraldehyde <-> NADH + H+ + 3,4-Dimethoxybenzoate
   aldehyde dehydrogenase (NAD+) (EC 1.2.1.3): Homo sapiens ALDH2 (P05091)
49. NAD+ + H2O + Quinoline-4-carboxaldehyde <-> NADH + H+ + 4-Quinolinecarboxylic acid
   aldehyde dehydrogenase (NAD+) (EC 1.2.1.3): Homo sapiens ALDH2 (P05091)
50. H+ + NADPH + 4-Tolualdehyde <-> NADP+ + Toluene
   alcohol dehydrogenase (NADP+) (EC 1.1.1.2): Bos taurus AKR1A1 (Q3ZCJ2)
51. H+ + NADPH + Octadecanal <-> NADP+ + Stearyl alcohol
   alcohol dehydrogenase (NADP+) (EC 1.1.1.2): Mus musculus Akr1a1 (Q9JII6)
52. H+ + NADPH + 3-Chlorobenzaldehyde <-> NADP+ + 3-Chlorobenzyl alcohol
   alcohol dehydrogenase (NADP+) (EC 1.1.1.2): Bos taurus AKR1A1 (Q3ZCJ2); Homo sapiens
   aldehyde reductase (EC 1.1.1.21): Candida intermedia
53. NAD+ + H2O + alpha-Phenylpropionaldehyde <-> NADH + H+ + alpha-Phenylpropionate
   aldehyde dehydrogenase (NAD+) (EC 1.2.1.3): Homo sapiens ALDH2 (P05091)
54. Glycerate 1,3-bisphosphate + TDP <-> Glycerate 3-phosphate + dTTP
   phosphoglycerate kinase (EC 2.7.2.3): Homo sapiens PGK1 (P00558)
55. Glycerate 3-phosphate + beta-L-2',3'-Dideoxy-3'-thiacytidine-triphosphate <-> Glycerate 1,3-bisphosphate + beta-L-2',3'-Dideoxy-3'-thiacytidine-diphosphate
   phosphoglycerate kinase (EC 2.7.2.3): Homo sapiens PGK1 (P00558)
56. NAD+ + H2O + 2-Methoxybenzaldehyde <-> NADH + H+ + o-Methoxybenzoate
   aldehyde dehydrogenase (NAD+) (EC 1.2.1.3): Homo sapiens ALDH2 (P05091)
57. Ethanol + PQQ <-> Acetaldehyde + PQQH2
   With other acceptors (EC 1.1.99): Methylobacterium extorquens exaF (C5AXV8)
   alcohol dehydrogenase (cytochrome c) (EC 1.1.2.8): Methylacidiphilum fumariolicum xoxF (I0JWN7); Pseudomonas putida pedH (Q88JH0), pedE (Q88JH5)
   cofactors: Ca2+; La3+; Pr3+
58. Ethanol + NADP+ <-> H+ + NADPH + Acetaldehyde
   alcohol dehydrogenase (NADP+) (EC 1.1.1.2): Rana perezi ADH8 (O57380); Saccharomyces cerevisiae; Sus scrofa AKR1A1 (P50578)
   carbonyl reductase (NADPH) (EC 1.1.1.184): Cavia porcellus
   alcohol dehydrogenase (EC 1.1.1.1): Cupriavidus necator; Kluyveromyces lactis ADH3 (P49384); Pyrococcus furiosus adhA (O73949)
59. NAD+ + Ethanol <-> NADH + H+ + Acetaldehyde
   alcohol dehydrogenase (EC 1.1.1.1): Acetobacter pasteurianus; Coturnix coturnix japonica ADH1 (P19631); Cupriavidus necator; Danio rerio adh8a (Q6P0S5); Desulfovibrio gigas Q9R593; Drosophila lebanonensis Adh (P10807); Drosophila melanogaster Adh (P00334); Equus caballus P00327, P00328; Homo sapiens ADH1B (P00325), ADH1C (P00326), ADH1A (P07327), ADH4 (P08319), ADH5 (P11766); Kluyveromyces lactis ADH3 (P49384); Lactococcus lactis subsp. cremoris; Lactococcus lactis subsp. lactis; Macaca mulatta ADH1A (P28469); Mesocricetus auratus; Moraxella sp. P81786; Mus musculus Adh1 (P00329), Adh4 (Q9QYY9); Phaseolus vulgaris; Rattus norvegicus Adh5 (P12711); Saccharomyces cerevisiae ADH1 (P00330), ADH4 (P10127), ADH5 (P38113); Saimiri sciureus; Struthio camelus ADH4 (P80468); Sulfolobus solfataricus adh (P39462); Zea mays
   carbonyl reductase (NADPH) (EC 1.1.1.184): Cavia porcellus
   S-(hydroxymethyl)glutathione dehydrogenase (EC 1.1.1.284): Homo sapiens ADH5 (P11766)
   methanol dehydrogenase (EC 1.1.1.244): Bacillus methanolicus mdh (P31005), act (Q8KP10)
   activators (+): Mg2+; Octanoate
   inhibitors (-): 1,10-Phenanthroline; 2-Chloroethanol; 3-Acetylpyridine-adenine dinucleotide; 5alpha-Androstane-17beta-ol-3-one; ADP; ADPribose; AMP; ATP; Biochanin; Daidzein; Fomepizole; Genistein; Isobutyramide; Octanoate; Pyrazole; Testosterone; Tetramethylen sulfoxide; Tetramethylene sulfoxid; Trifluoroethanol; o-Phenantroline
   cofactors: Mg2+; Zn2+
60. NAD+ + H2O + Quinoline-3-carboxaldehyde <-> NADH + H+ + Quinoline-3-carboxylate
   aldehyde dehydrogenase (NAD+) (EC 1.2.1.3): Homo sapiens ALDH2 (P05091)
61. NAD+ + H2O + 7-(dimethylamino)coumarin-4-carboxaldehyde <-> NADH + H+ + 7-(dimethylamino)coumarin-4-carboxylate
   aldehyde dehydrogenase (NAD+) (EC 1.2.1.3): Homo sapiens ALDH2 (P05091)
62. H+ + NADPH + 4-Methoxybenzaldehyde <-> NADP+ + 4-Methoxybenzyl alcohol
   alcohol dehydrogenase (NADP+) (EC 1.1.1.2): Bos taurus AKR1A1 (Q3ZCJ2)
63. NAD+ + H2O + 4-Methoxybenzaldehyde <-> NADH + H+ + 4-Methoxybenzoate
   aldehyde dehydrogenase (NAD+) (EC 1.2.1.3): Homo sapiens ALDH2 (P05091); Rattus norvegicus Aldh1a1 (P51647)
   aldehyde dehydrogenase [NAD(P)+] (EC 1.2.1.5): Rattus norvegicus
64. NAD+ + H2O + 5-Nitro-1-naphthaldehyde <-> NADH + H+ + 5-Nitro-1-naphthoate
   aldehyde dehydrogenase (NAD+) (EC 1.2.1.3): Homo sapiens ALDH2 (P05091)
65. H2O + p-Nitrophenyl beta-D-thioglucoside 6-phosphate <-> D-Glucose 6-phosphate + p-Nitrothiophenolate
   6-phospho-beta-glucosidase (EC 3.2.1.86): Thermotoga maritima bglT (Q9X108)
66. NAD+ + H2O + p-Tolualdehyde <-> NADH + H+ + Toluate
   aldehyde dehydrogenase (NAD+) (EC 1.2.1.3): Homo sapiens ALDH2 (P05091)
67. H+ + NADPH + 2-Deoxy-D-glucose <-> NADP+ + 2-Deoxy-D-sorbitol
   alcohol dehydrogenase (NADP+) (EC 1.1.1.2): Mus musculus
   aldehyde reductase (EC 1.1.1.21): Bos taurus; Candida intermedia; Cryptococcus flavus
68. ATP + 2-Deoxy-D-glucose <-> ADP + 2-Deoxy-D-glucose 6-phosphate
   hexokinase (EC 2.7.1.1): Asterias amurensis; Bacteroides fragilis Q64YW5; Bos taurus; Homo sapiens HK1 (P19367), GCK (P35557); Oryctolagus cuniculus; Rana catesbeiana; Rattus norvegicus; Saccharomyces cerevisiae HXK2 (P04807); Sus scrofa; Trypanosoma brucei; Trypanosoma cruzi
   glucokinase (EC 2.7.1.2): Aeropyrum pernix glk (Q9YA47); Homo sapiens GCK (P35557); Rattus norvegicus Gck (P17712)
   allose kinase (EC 2.7.1.55): Escherichia coli alsK (P32718)
   cofactors: Mg2+
69. NAD+ + H2O + 1-Octanal <-> NADH + H+ + Octanoate
   aldehyde dehydrogenase (NAD+) (EC 1.2.1.3): Homo sapiens ALDH2 (P05091), ALDH7A1 (P49419); Rattus norvegicus
   aldehyde dehydrogenase [NAD(P)+] (EC 1.2.1.5): Homo sapiens ALDH3A1 (P30838); Mus musculus Aldh1a3 (Q9JHW9)
   long-chain-aldehyde dehydrogenase (EC 1.2.1.48): Homo sapiens
   inhibitors (-): Thyroid
70. Glycerate 1,3-bisphosphate + 2'-Fluoro-5-methyl-beta-L-arabinofuranosyluracil-diphosphate <-> Glycerate 3-phosphate + 2'-Fluoro-5-methyl-beta-L-arabinofuranosyluracil-triphosphate
   phosphoglycerate kinase (EC 2.7.2.3): Homo sapiens PGK1 (P00558)
71. NAD+ + H2O + 4-Methoxy-1-naphthaldehyde <-> NADH + H+ + 4-Methoxy-1-naphtacetate
   aldehyde dehydrogenase (NAD+) (EC 1.2.1.3): Homo sapiens ALDH2 (P05091)
72. H+ + NADPH + D-Ribose <-> NADP+ + Ribitol
   alcohol dehydrogenase (NADP+) (EC 1.1.1.2): Gallus gallus; Mus musculus
   glycerol dehydrogenase (NADP+) (EC 1.1.1.72): Trichoderma reesei gld1 (Q0GYU5)
   aldehyde reductase (EC 1.1.1.21): Candida intermedia; Cryptococcus flavus; Oryctolagus cuniculus AKR1B1 (P15122)
   With NAD(+) or NADP(+) as acceptor (EC 1.1.1): Mus musculus; Trichoderma reesei xyl1 (Q876L8)
73. NAD+ + H2O + o-Methylbenzaldehyde <-> NADH + H+ + o-Toluate
   aldehyde dehydrogenase (NAD+) (EC 1.2.1.3): Homo sapiens ALDH2 (P05091)
74. ATP + D-Glucosamine <-> ADP + D-Glucosamine 6-phosphate
   hexokinase (EC 2.7.1.1): Asterias amurensis; Homo sapiens HK1 (P19367); Oryctolagus cuniculus; Saccharomyces cerevisiae HXK2 (P04807); Sulfolobus tokodaii ST2354 (Q96Y14); Trypanosoma brucei; Trypanosoma cruzi
   glucokinase (EC 2.7.1.2): Aeropyrum pernix glk (Q9YA47); Homo sapiens GCK (P35557)
   glucosamine kinase (EC 2.7.1.8): Vibrio cholerae
   cofactors: Mg2+
75. NAD+ + H2O + Glycolaldehyde <-> NADH + H+ + Glycolate
   aldehyde dehydrogenase (NAD+) (EC 1.2.1.3): Bos taurus; Equus caballus ALDH2 (P12762); Homo sapiens ALDH2 (P05091), ADH1A (P07327), ALDH9A1 (P49189); Rattus norvegicus Aldh1a1 (P51647)
   With NAD(+) or NADP(+) as acceptor (EC 1.2.1): Rattus norvegicus Q7M053
   glycolaldehyde dehydrogenase (EC 1.2.1.21): Escherichia coli aldA (P25553)
   aminobutyraldehyde dehydrogenase (EC 1.2.1.19): Escherichia coli patD (P77674)
   fluoroacetaldehyde dehydrogenase (EC 1.2.1.69): Streptomyces cattleya SCAT_0945 (F8JX40)
   aldehyde dehydrogenase [NAD(P)+] (EC 1.2.1.5): Saccharomyces cerevisiae
   aldehyde dehydrogenase (NADP+) (EC 1.2.1.4): Saccharomyces cerevisiae
   inhibitors (-): 2-Chloro-1-phenyl-ethanone; Acetophenone; Ca2+; Citral; Cu2+; Mn2+; Zn2+; cis-Citral; p-Hydroxymercuribenzoate
76. H+ + NADPH + Glycolaldehyde <-> NADP+ + Glycol
   alcohol dehydrogenase (NADP+) (EC 1.1.1.2): Gallus gallus; Mus musculus Akr1a1 (Q9JII6)
   aldehyde reductase (EC 1.1.1.21): Homo sapiens AKR1B1 (P15121)
   alcohol dehydrogenase (EC 1.1.1.1): Pyrococcus furiosus adhA (O73949)
77. D-Glyceraldehyde 3-phosphate + H2O + 2 Oxidized ferredoxin <-> 2 H+ + 2 Reduced ferredoxin + 3-Phospho-D-glycerate
   glyceraldehyde-3-phosphate dehydrogenase (ferredoxin) (EC 1.2.7.6): Pyrococcus furiosus
78. H+ + NADPH + m-Nitrobenzaldehyde <-> NADP+ + m-Nitrobenzyl alcohol
   alcohol dehydrogenase (NADP+) (EC 1.1.1.2): Gallus gallus; Homo sapiens AKR1A1 (P14550); Mus musculus Akr1a1 (Q9JII6)
   aldehyde reductase (EC 1.1.1.21): Gallus gallus; Homo sapiens AKR1B10 (O60218), AKR1B1 (P15121)
   3alpha-hydroxysteroid dehydrogenase (B-specific) (EC 1.1.1.50): Homo sapiens AKR1C4 (P17516)
   3alpha-hydroxysteroid dehydrogenase (A-specific) (EC 1.1.1.213): Homo sapiens AKR1C2 (P52895)
   carbonyl reductase (NADPH) (EC 1.1.1.184): Homo sapiens CBR1 (P16152); Mus musculus Cbr1 (P48758)
   With NAD(+) or NADP(+) as acceptor (EC 1.1.1): Mus musculus Akr1c21 (Q91WR5)
   trans-1,2-dihydrobenzene-1,2-diol dehydrogenase (EC 1.3.1.20): Canis familiaris DHDH (Q9TV68); Rattus norvegicus; Sus scrofa DHDH (Q9TV69)
   glucuronate reductase (EC 1.1.1.19): Homo sapiens
   inhibitors (-): Isoascorbate; L-Ascorbate
79. NAD+ + H2O + Pentanal <-> NADH + H+ + Pentanoate
   aldehyde dehydrogenase (NAD+) (EC 1.2.1.3): Equus caballus ALDH2 (P12762); Homo sapiens ALDH1A1 (P00352), ALDH2 (P05091), ALDH9A1 (P49189); Rattus norvegicus
   aminobutyraldehyde dehydrogenase (EC 1.2.1.19): Escherichia coli patD (P77674)
80. NAD+ + H2O + Cinnamaldehyde <-> NADH + H+ + Cinnamic acid
   aldehyde dehydrogenase (NAD+) (EC 1.2.1.3): Equus caballus ALDH2 (P12762); Homo sapiens
81. NAD+ + H2O + Phenanthrene-9-carboxaldehyde <-> NADH + H+ + Phenanthrene-9-carboxylate
   aldehyde dehydrogenase (NAD+) (EC 1.2.1.3): Homo sapiens ALDH2 (P05091)
82. ATP + Oxaloacetate <-> Phosphoenolpyruvate + ADP + CO2
   phosphoenolpyruvate carboxykinase (ATP) (EC 4.1.1.49): Anaerobiospirillum succiniciproducens pckA (O09460); Escherichia coli pckA (P22259); Saccharomyces cerevisiae PCK1 (P10963); Trypanosoma cruzi PEPCK (P51058)
   activators (+): Ca2+
   inhibitors (-): 3-Mercaptopicolinic acid
   cofactors: Mg2+; Mn2+
83. GTP + Oxaloacetate <-> Phosphoenolpyruvate + CO2 + GDP
   phosphoenolpyruvate carboxykinase (GTP) (EC 4.1.1.32): Ascaris suum PEPCK (Q05893); Cavia porcellus; Gallus gallus PCK2 (P21642); Homo sapiens PCK1 (P35558); Mustela vison; Mycobacterium smegmatis pckG (Q9AGJ6); Rana catesbeiana; Rattus norvegicus Pck1 (P07379); Squalus acanthias; Sus scrofa
   phosphoenolpyruvate carboxykinase (ATP) (EC 4.1.1.49): Saccharomyces cerevisiae PCK1 (P10963)
   activators (+): 1,4-Dithiothreitol; Co2+; Fe2+; Mn2+; Urea; Zn2+
   inhibitors (-): Inosine-1-oxide 5'-diphosphate; K+; Na+
   cofactors: Co2+; Mg2+; Mn2+
84. NAD+ + H2O + 7-Methoxy-2-quinolinone-4-carboxaldehyde <-> NADH + H+ + 7-Methoxy-2-quinolinone-4-carboxylate
   aldehyde dehydrogenase (NAD+) (EC 1.2.1.3): Homo sapiens ALDH2 (P05091)
85. Pyruvate + UTP <-> Phosphoenolpyruvate + UDP
   pyruvate kinase (EC 2.7.1.40): Brassica napus; Chlamydia trachomatis pyk (B0B7Q0); Escherichia coli pykF (P0AD61); Spinacia oleracea; Streptococcus mutans; Streptococcus sanguis; Synechococcus elongatus
   activators (+): Fructose 1,6-bisphosphate; Glucose 6-phosphate
   cofactors: K+; Mg2+
86. NADP+ + Xylitol <-> H+ + NADPH + D-Xylose
   aldehyde reductase (EC 1.1.1.21): Candida intermedia; Candida tenuis XYL1 (O74237); Cryptococcus flavus; Homo sapiens AKR1B1 (P15121); Oryctolagus cuniculus AKR1B1 (P15122); Rattus norvegicus Akr1b1 (P07943); Sus scrofa AKR1B1 (P80276)
   alcohol dehydrogenase (NADP+) (EC 1.1.1.2): Gallus gallus; Homo sapiens AKR1A1 (P14550); Mus musculus
   glycerol dehydrogenase (NADP+) (EC 1.1.1.72): Trichoderma reesei gld1 (Q0GYU5)
   prostaglandin-F synthase (EC 1.1.1.188): Bos taurus AKR1C3 (P52897)
   With NAD(+) or NADP(+) as acceptor (EC 1.1.1): Mus musculus; Trichoderma reesei xyl1 (Q876L8)
   glucuronate reductase (EC 1.1.1.19): Homo sapiens
   activators (+): Sulfate
   inhibitors (-): Citrate; Iodoacetic acid; Phenobarbital; Quercetin; Rutin; p-Hydroxymercuribenzoate
87. H2O + D-Glucose 6-sulfate <-> beta-D-Glucose + Sulfate
88. H2O + D-Glucose 6-sulfate <-> alpha-D-Glucose + Sulfate
89. NAD+ + H2O + 7-Acetoxycoumarin-4-carboxaldehyde <-> NADH + H+ + 7-Acetoxycoumarin-4-carboxylate
   aldehyde dehydrogenase (NAD+) (EC 1.2.1.3): Homo sapiens ALDH2 (P05091)
90. Glycerate 1,3-bisphosphate + dADP <-> Glycerate 3-phosphate + dATP
   phosphoglycerate kinase (EC 2.7.2.3): Homo sapiens PGK1 (P00558); Saccharomyces cerevisiae PGK1 (P00560)
91. 2-Phosphoglycerate <-> Glycerate 3-phosphate
   phosphoglycerate mutase (2,3-diphosphoglycerate-dependent) (EC 5.4.2.11): Amycolatopsis methanolica A0A076MNR5; Equus caballus; Gallus gallus PGAM1 (Q5ZLN1); Homo sapiens PGAM1 (P18669); Rattus norvegicus Pgam2 (P16290); Saccharomyces cerevisiae GPM1 (P00950); Sus scrofa
   phosphoglycerate mutase (2,3-diphosphoglycerate-independent) (EC 5.4.2.12): Entamoeba histolytica
   activators (+): 2,3-Bisphospho-D-glycerate; 2,3-Bisphosphoglycerate; ADP; Mg2+
   inhibitors (-): 2,3-Bisphosphoglycerate; 2-Phosphoglycolate; KCl; Phosphate
   cofactors: 2,3-Bisphosphoglycerate
92. NADP+ + L-Gulonate <-> H+ + NADPH + D-Glucuronate
   alcohol dehydrogenase (NADP+) (EC 1.1.1.2): Gallus gallus; Homo sapiens AKR1A1 (P14550); Mus musculus; Sus scrofa AKR1A1 (P50578)
   aldehyde reductase (EC 1.1.1.21): Bos taurus; Homo sapiens AKR1B1 (P15121); Oryctolagus cuniculus AKR1B1 (P15122); Sus scrofa AKR1B1 (P80276)
   With NAD(+) or NADP(+) as acceptor (EC 1.1.1): Mus musculus
   glucuronate reductase (EC 1.1.1.19): Homo sapiens
   D-galacturonate reductase (EC 1.1.1.365): Trichoderma reesei gar1 (Q3ZFI7)
   inhibitors (-): p-Hydroxymercuribenzoate
93. NAD+ + H2O + p-(dimethylamino)cinnamaldehyde <-> NADH + H+ + p-(dimethylamino)cinnamate
   aldehyde dehydrogenase (NAD+) (EC 1.2.1.3): Homo sapiens ALDH2 (P05091); Rattus norvegicus Aldh1a1 (P51647)
94. NAD+ + H2O + m-Methylbenzaldehyde <-> NADH + H+ + m-Methylbenzoate
   aldehyde dehydrogenase (NAD+) (EC 1.2.1.3): Homo sapiens ALDH2 (P05091)
95. H+ + NADPH + 4-Carboxybenzaldehyde <-> NADP+ + 4-Carboxybenzyl alcohol
   alcohol dehydrogenase (NADP+) (EC 1.1.1.2): Bos taurus AKR1A1 (Q3ZCJ2); Gallus gallus; Homo sapiens AKR1A1 (P14550); Sus scrofa AKR1A1 (P50578)
   With NAD(+) or NADP(+) as acceptor (EC 1.1.1): Mus musculus
   aldehyde reductase (EC 1.1.1.21): Homo sapiens AKR1B10 (O60218), AKR1B1 (P15121)
   carbonyl reductase (NADPH) (EC 1.1.1.184): Homo sapiens CBR3 (O75828)